# betanidin 6-O-glucosyltransferase
KEGG ortholog K15775
EC: 2.4.1.-

Reactions catalysed
- Betanidin + UDP-glucose <=> Gomphrenin-I + UDP (R08830)

Pathways
- Betalain biosynthesis (map00965)
- Metabolic pathways (map01100)
- Biosynthesis of secondary metabolites (map01110)

Cross-references
- CAZy: GT1

References
- Vogt T. Substrate specificity and sequence analysis define a polyphyletic origin of betanidin 5- and 6-O-glucosyltransferase from Dorotheanthus bellidiformis. Planta 214:492-5 (2002) doi:10.1007/s00425-001-0685-1
